Wnt signaling pathway
Organism: Danio rerio. WikiPathways WP1349.
This pathway was inferred from Homo sapiens pathway WP428(r28695)] with a 75% conversion rate.
Classified as: Wnt signaling pathway

Wnt proteins are secreted morphogens that are required for basic developmental processes, such as cell-fate specification, progenitor-cell proliferation and the control of asymmetric cell division, in many different species and organs. There are at least three different Wnt pathways: the canonical pathway, the planar cell polarity (PCP) pathway and the Wnt/Ca2+ pathway. In the canonical Wnt pathway, the major effect of Wnt ligand binding to its receptor is the stabilization of cytoplasmic beta-catenin through inhibition of the bea-catenin degradation complex. Beta-catenin is then free to enter the nucleus and activate Wnt-regulated genes through its interaction with TCF (T-cell factor) family transcription factors and concomitant recruitment of coactivators. Planar cell polarity (PCP) signaling leads to the activation of the small GTPases RHOA (RAS homologue gene-family member A) and RAC1, which activate the stress kinase JNK (Jun N-terminal kinase) and ROCK (RHO-associated coiled-coil-containing protein kinase 1) and leads to remodelling of the cytoskeleton and changes in cell adhesion and motility. WNT-Ca2+ signalling is mediated through G proteins and phospholipases and leads to transient increases in cytoplasmic free calcium that subsequently activate the kinase PKC (protein kinase C) and CAMKII (calcium calmodulin mediated kinase II) and the phosphatase calcineurin.

Source: KEGG.

Steps of the pathway (the order is not curated; it follows the arrows of the diagram):
1. (fzd3 (fzd3a), FZD8, FZD10, FZD7, SFRP4, FZD1, zgc:65879 (fzd6), fzd8c (fzd5), FZD9 (fzd9b), fzd2) -> (LOC100149082 (dvl3b), dvl2, LOC560032 (dvl1b)) (dashed line)
2. (LOC100149082 (dvl3b), dvl2, LOC560032 (dvl1b)) -> Cytoskeleton (dashed line)
3. (LOC100149082 (dvl3b), dvl2, LOC560032 (dvl1b)) -> zgc:153713:rac1 (rac1a) complex
4. (LOC100149082 (dvl3b), dvl2, LOC560032 (dvl1b)) -> ppp2r5c (ppp2r5cb):ppp2r5eb complex (dashed line)
5. (LOC100149082 (dvl3b), dvl2, LOC560032 (dvl1b)) -> FRAT1 (dashed line)
6. (LOC100149082 (dvl3b), dvl2, LOC560032 (dvl1b)) -| axin1
7. zgc:153713:rac1 (rac1a) complex -> (LOC100149273 (mapk9), mapk10)
8. (LOC100149273 (mapk9), mapk10) -> Apoptosis
9. ppp2r5c (ppp2r5cb):ppp2r5eb complex -| axin1
10. axin1 <-> gsk3b (gsk3ba) (inhibited by FRAT1)
11. ldlr (ldlra) -> (LOC100149082 (dvl3b), dvl2, LOC560032 (dvl1b)) (dashed line)
12. zgc:65879 (fzd6) -> (prkcb1 (prkcbb), zgc:172124 (prkcha), LOC557123 (prkd1), LOC100149498 (prkcaa), prkce (prkcea), LOC100003514 (prkcg), PRKCQ, prkci, prkcz, PRKCD (prkcda)) (with fzd8c (fzd5), fzd3 (fzd3a); dashed line)
13. csnk1da -> axin1 (dashed line)
14. ctnnb1 -> Phosphorylated (with APC)
15. Phosphorylated -> Ubiquitin Tagged B - Catenin
16. Ubiquitin Tagged B - Catenin -> 26S Proteasome Degredation
17. pafah1b1b:fbxw2 complex -> -Catenin
18. TCF-1/LEF (lef1) -| (PLAU, ccnd1, jun, CCND3, fosl1 (fosl1a), MYC, zgc:162280 (ccnd2a)) (inhibited by ctnnb1)

Also drawn, without a connecting line: Frizzled Ligands (wnt3l (wnt3a), wnt7a (wnt7aa), wnt11r, wnt1, wnt5b, wnt2b (wnt2ba), wnt2bb, DKEY-31M21.2 (wnt6b), wnt5a, wnt16, WNT4, wnt3, wnt10b, wnt7bb, wnt10a)

Gene products (55): dvl3b, zgc:153713, rac1a, prkcbb, prkcha, gsk3ba, apc, wnt3a, fzd3a, mapk9, csnk1da, ccnd1, ldlra, prkd1, wnt7aa, wnt11, wnt1, prkcaa, jun, fzd10, ppp2r5cb, wnt5b, ctnnb1, wnt2ba, prkcea, wnt2bb, prkcg, pafah1b1b, dvl2, wnt6b, ccnd3, wnt5a, fzd1, wnt16, fzd6, wnt4, ppp2r5eb, wnt3, axin1, wnt10b, prkcq, fzd5, wnt7bb, dvl1b, prkci, wnt10a, fosl1a, mapk10, prkcz, ccnd2a, fzd9b, fbxw2, prkcda, lef1, fzd2

Diagram labels: Recruitment to Unknown; Ubiquitin Conjugating Enzyme; Nucleus; Transcriptional Activation
Notes on components:
- gsk3b (gsk3ba): MOUSE:KG38 MOUSE
References:
- Nusse R (2005) Wnt signaling in disease and in development. Cell Res. PMID 15686623